Reaction: 3-isopropylbut-3-enoyl-CoA thioesterase
KEGG reaction R06415

Equation:
3-Isopropylbut-3-enoyl-CoA + H2O <=> 3-Isopropyl-3-butenoic acid + CoA

Compounds:
- H2O (C00001, H2O)
- CoA (C00010, C21H36N7O16P3S)
- 3-Isopropylbut-3-enoyl-CoA (C11949, C28H46N7O17P3S)
- 3-Isopropyl-3-butenoic acid (C11950, C7H12O2)

Substrate-product pairs:
- CoA / 3-Isopropylbut-3-enoyl-CoA (RC00004)
- 3-Isopropylbut-3-enoyl-CoA / 3-Isopropyl-3-butenoic acid (RC00014)

Pathways:
- Pinene, camphor and geraniol degradation (map00907)

Enzymes:
- (EC 3.1.2.-)
